NEDD4L (neural precursor cell expressed, developmentally down-regulated 4-like)
Signalling relations curated in SPIKE. Organism: Homo sapiens.

- Upstream: MYC inhibits (-) NEDD4L by transcription regulation. MYC putative target genes [Zeller 2006, PMID 17093053]
- Downstream: NEDD4L inhibits (-) SMAD2 by ubiquitination [Kuratomi 2005, PMID 15496141]
- Interacts with: STIP1 [PMID 15778465]; YWHAG (Y2H) [PMID 20936779]; YWHAZ (Y2H) [PMID 20936779]; LAPTM5 (Y2H) [PMID 15231748]; SGK1 (IP) [PMID 16189514]; RNF11 (IP) [PMID 15231748, 16189514]; ARHGDIA (IP) [PMID 16169070]; SMAD2 [PMID 15231748, 15496141]; SMAD3 [PMID 15496141]; SMAD7 [PMID 15496141]